# rno-miR-326-3p

Organism: Rattus norvegicus
Source: miRTarBase
Content: experimentally tested microRNA to target interactions; genes are those of the organism named

Repressed targets with strong evidence (2):
- Foxm1 (forkhead box M1): Luciferase reporter assay, Western blotting, qRT-PCR (site CUUAGCUCUCAUUAUCCAGAGA//CAAGCAAUAGGAUCUCCCAGAGU); PMID 36533591
- Pld1 (phospholipase D1): Luciferase reporter assay, Microarray, Immunofluorescence, qRT-PCR, Flow cytometry; PMID 32697411
